Polypeptide chain elongation in Cryptococcus deneoformans (strain JEC21 / ATCC MYA-565) (Cryptococcus neoformans var. neoformans serotype D)

Class: Protein biosynthesis

Member: Elongation factor G, mitochondrial, gene MEF1 (CNC01520), UniProt P0CN32
  Location: Mitochondrion
  Function: Mitochondrial GTPase that catalyzes the GTP-dependent ribosomal translocation step during translation elongation. During this step, the ribosome changes from the pre-translocational (PRE) to the post-translocational (POST) state as the newly formed A-site-bound peptidyl-tRNA and P-site-bound deacylated tRNA move to the P and E sites, respectively. Catalyzes the coordinated movement of the two tRNA molecules, the mRNA and conformational changes in the ribosome.
  Evidence for the pathway: by sequence model
Member: Elongation factor 3, gene TEF3 (CND02420), UniProt Q5KIM6, EC 3.6.4.-
  ATP + H2O = ADP + phosphate + H(+) [RHEA:13065] PMID:11244063
  Location: Cytoplasm, cytosol
  Evidence for the pathway: by similarity
Member: Elongation factor Ts, mitochondrial, gene TSF1 (CNC03280), UniProt P0CN38
  Location: Mitochondrion matrix
  Function: Associates with the EF-Tu.GDP complex and induces the exchange of GDP to GTP. It remains bound to the aminoacyl-tRNA.EF-Tu.GTP complex up to the GTP hydrolysis stage on the ribosome. Participates in mitochondrial translation.
  Evidence for the pathway: by similarity
